Regulon: FdsR regulon
Organism: Methylibium petroleiphilum PM1
Source: RegPrecise 3
Regulator type: Transcription factor
Regulation mode: repressor (activator)
Size: 4 genes in 2 operons
Method: comparative genomics reconstruction; positions are relative to the first gene's start codon
Biological process: Formate oxydation
Effector: Formate
Regulator family: ModE
Regulator locus tag: Mpe_A3707, Mpe_A0339
Regulog: FdsR - Comamonadaceae

Regulated operons:
Operon fdsR
  Site: ATATGCGCTGAAGCGCCGAA at -28 (score 5.8)
  fdsR (Mpe_A3707): Formate dehydrogenase transcriptional regulator FdsR, ModE family
Operon fdsG-fdsB-fdsA
  Site: TTCGGCGCTTCAGCGCATAT at -167 (score 5.8)
  fdsG (Mpe_A3708): NAD-dependent formate dehydrogenase (EC 1.2.1.2), gamma subunit
  fdsB (Mpe_A3709): NAD-dependent formate dehydrogenase (EC 1.2.1.2), beta subunit
  fdsA (Mpe_A3710): NAD-dependent formate dehydrogenase (EC 1.2.1.2), alpha subunit
